Pathway figure: Redox imbalance during Mode 3 and strategies to resolve it
Paper: Modeling reveals a metabolic basis of competition among Dehalobacter strains during tandem chloroform and dichloromethane metabolism. Olivia Bulka, et al. mSystems. 2025 Oct;10(10). PMC12542780, F3
Candidate Homo sapiens genes, from OCR of the figure and alias matching: MAL, MTHFR, POR, CIT

Caption: Redox imbalance during Mode 3 and strategies to resolve it. Strategy (A) amino acid supplementation to balance redox cofactors in each strain. Strategy (B) NADH-dependent hydrogenase. PYR, pyruvate; ICIT, isocitrate; AKG, alpha-ketoglutarate; SUCC, succinate; FUM, fumarate; MAL, malate; THF, tetrahydrofolate; fdx, ferredoxin; mql, menaquinol; mqn, menaquinone; MTHFD, methylene-THF dehydrogenase; MTHFR, methylene-THF reductase; CODH, carbon monoxide dehydrogenase/acetyl-CoA synthase; POR, pyruvate oxidoreductase; ICDHyr, isocitrate dehydrogenase; OORr, oxoglutarate oxidoreductase; FRD2, fumarate reductase; ME2, malic enzyme; NFN, electron-bifurcating transhydrogenase; HYDA_Ech/HYDFDN2/H2CYTBr/HYD-NADH, hydrogenases; FDXMQpp, complex I-like enzyme; RDase, reductive dehalogenase; ATPS, ATP synthase; WLP, Wood-Ljungdahl pathway; and TCA cycle, tricarboxylic acid cycle
